Phytoceramides (cpd27876) in ModelSEED biochemistry

formula C19H37NO4R2, charge 0; SMILES *CCCCCCCCCCCCCC[C@@H](O)[C@@H](O)[C@H](CO)NC(*)=O

Synonyms: a (4R)-4-hydroxysphinganine ceramide; a plant ceramide (III); an N-acyl-4-hydroxysphinganine; an N-acyl-phytosphinganine

MetaCyc Phytoceramides

Formed in:
- Phytosphingosine + Aldehydes <=> 3 H+ + Phytoceramides (rxn26739)
- O2 + 2 H+ + CPD3DJ-82 + 2 FERROCYTOCHROME-B5 <=> H2O + 2 FERRICYTOCHROME-B5 + Phytoceramides (rxn45061)
- Phytosphingosine + VERY-LONG-CHAIN-FATTY-ACYL-COA <=> CoA + H+ + Phytoceramides (rxn48464)
Consumed in:
- H2O + Phytoceramides <=> Phytosphingosine + Carboxylates (rxn19282, EC 3.5.1.23)
- Phytoceramides <=> Alpha-hydroxyphytoceramides (rxn26740)
- O2 + 2 H+ + 2 FERROCYTOCHROME-B5 + Phytoceramides <=> H2O + Alpha-hydroxyphytoceramides + 2 FERRICYTOCHROME-B5 (rxn41318, EC 1.14.18.6)
- O2 + 2 H+ + 2 FERROCYTOCHROME-B5 + Phytoceramides <=> 2 H2O + 2 FERRICYTOCHROME-B5 + 4-Hydroxysphing-8Z-enine-ceramides (rxn43251, EC 1.14.19.29)
- O2 + 2 H+ + 2 FERROCYTOCHROME-B5 + Phytoceramides <=> 2 H2O + 2 FERRICYTOCHROME-B5 + 4-Hydroxysphing-8E-enine-ceramides (rxn46858)